Target: SEPTIN10
Organism: Homo sapiens
Identifier: Q9P0V9
Protein name: Septin-10

Regulation collected from pathway and interaction resources:
1. ATR (Serine/threonine-protein kinase ATR) acts on SEPTIN10 [SPIKE; PMID 18077418]
2. Binding partners, no direction known: SEPTIN5 [HINT, IntAct; PMID 33961781, 25416956]; SEPTIN7 [HINT, IntAct; PMID 33961781, 30021884]

Intercellular roles and location: intracellular